Globoside GalGalGb3Cer (d18:0)

SwissLipids class SLM:000758226.
Synonyms: alpha-D-Gal-(1->3)-alpha-D-Gal-(1->3)-alpha-D-Gal-(1->4)-beta-D-Gal-(1->4)-beta-D-Glc-(1<->1')-N-acylsphinganine
Parent class: Globoside GalGalGb3Cer
Formula: C49H88NO28R
SMILES: [C@@H]1([C@@H]([C@H]([C@@H]([C@H](O1)CO)O[C@H]2[C@@H]([C@H]([C@H]([C@H](O2)CO)O[C@@H]3[C@@H]([C@H]([C@H]([C@H](O3)CO)O)O[C@@H]4[C@@H]([C@H]([C@H]([C@H](O4)CO)O)O[C@@H]5[C@@H]([C@H]([C@H]([C@H](O5)CO)O)O)O)O)O)O)O)O)O)OC[C@@H]([C@@H](CCCCCCCCCCCCCCC)O)NC(=O)*
ChEBI: CHEBI:140759
Lipid structures in the class: 85